# mtRNA metabolism

Organism: Homo sapiens
Source: MitoCarta3.0 (Rath et al. 2021, PMID:33174596)

Members (2):
- METTL8 (methyltransferase 8, tRNA N3-cytidine): (matrix)
- PPA2 (inorganic pyrophosphatase 2): (matrix)

Further genes annotated to more specific terms (74):
ALKBH1 ANGEL2 CDK5RAP1 DDX28 DHX30 DUS2 ELAC2 ENDOG ERAL1 FASTK FASTKD1 FASTKD2 FASTKD3 FASTKD4 FASTKD5 GRSF1 GTPBP3 HSD17B10 LACTB2 LRPPRC METTL15 METTL17 METTL5 MRM1 MRM2
MRM3 MRPL12 MRPL47 MRPS7 MRPS9 MTERF1 MTO1 MTPAP MTRES1 MYG1 NGRN NOA1 NSUN2 NSUN3 NSUN4 OSGEPL1 PDE12 PNPT1 POLRMT PRORP PTCD1 PTCD2 PUS1 QTRT1 RCC1L
REXO2 RMND1 RNASEH1 RPUSD3 RPUSD4 SLIRP SUPV3L1 TEFM TFAM TFB1M TFB2M THG1L TOP1MT TRIT1 TRMT1 TRMT10C TRMT2B TRMT5 TRMT61B TRMU TRNT1 TRUB2 YBEY YRDC

Parent terms: is a Mitochondrial central dogma
Child terms with annotated genes: Transcription (8); mtRNA stability and decay (17); mtRNA granules (28); mt-rRNA modifications (18); mt-tRNA modifications (22); Polycistronic mtRNA processing (13); mt-mRNA modifications (4)
